Reaction: H+ + NADPH + O2 + (-)-Camphor <-> H2O + NADP+ + (-)-exo-5-Hydroxycamphor (SABIO-RK)
MetaNetX Reaction: MNXR134102

Homo sapiens: unspecific monooxygenase (EC 1.14.14.1), CYP2A6 (P11509). Source: In vitro metabolism of (-)-camphor using human liver microsomes and CYP2A6 (PMID 17268056).
  O2 + H+ + NADPH + (-)-Camphor => H2O + NADP+ + (-)-exo-5-Hydroxycamphor; tissue liver; rate law Michaelis-Menten; pH 7.4, 37 °C; kcat/Km((-)-Camphor) 5.033e+08 M^-1 s^-1, Km((-)-Camphor) 4.1e-05 M, concentration(unknown compound) 1.25e-09 ± 1.01e-09 M, kcat 0.02067 s^-1
  (-)-Camphor + O2 + NADPH + H+ => NADP+ + (-)-exo-5-Hydroxycamphor + H2O; tissue liver; rate law Michaelis-Menten; recombinant; pH 7.4, 37 °C; kcat/Km((-)-Camphor) 3.55e+09 M^-1 s^-1, Km((-)-Camphor) 2.3e-05 M, kcat 0.08167 s^-1, concentration(unknown compound) 1e-08 M